sedoheptulose bisphosphate bypass

Organisms with evidence: Escherichia coli K-12 substr. MG1655
Source: MetaCyc

Identifier: PWY0-1517
Pathway class: Generation of Precursor Metabolites and Energy
Linked pathways: D-sedoheptulose 7-phosphate -> pentose phosphate pathway (non-oxidative branch) I; D-erythrose 4-phosphate -> pentose phosphate pathway (non-oxidative branch) I; glycerone phosphate -> glycolysis I (from glucose 6-phosphate)
Expected taxonomic range: Eukaryota; Bacteria
Key reactions: sedoheptulose-7-phosphate kinase
References: PMID 19756045

Summary:
In Escherichia coli K-12, accumulation of D-sedoheptulose 7-phosphate, an intermediate of the pentose phosphate pathway (non-oxidative branch), leads to its utilization via the sedoheptulose bisphospate bypass pathway, described here. The pathway was discovered due to the unexpected near-wild type growth of a talA- talB (encoding EC 2.2.1.2, transaldolase) double null mutant on xylose [PMID 19756045].

6-phosphofructokinase I is able to phosphorylate D-sedoheptulose 7-phosphate, producing D-sedoheptulose-1,7-bisphosphate, which is in turn split into glycerone phosphate and D-erythrose 4-phosphate by fructose bisphosphate aldolase [PMID 19756045].

Steps:
1. D-sedoheptulose 7-phosphate + ATP => D-sedoheptulose 1,7-bisphosphate + ADP + H+ (EC 2.7.1.-; RXN0-6541)
   enzyme: sedoheptulose-7-phosphate kinase [Escherichia coli], encoded by pfkA (b3916); located in cytosol
2. D-sedoheptulose 1,7-bisphosphate <=> glycerone phosphate + D-erythrose 4-phosphate (EC 4.1.2.13; SEDOBISALDOL-RXN)
   enzyme: sedoheptulose-1,7-bisphosphate aldolase, gene not recorded
   enzyme: sedoheptulose-1,7-bisphosphate aldolase, gene not recorded; cofactors: Zn2+
   enzyme: sedoheptulose bisphosphate aldolase [Escherichia coli], encoded by fbaA (b2925); located in cell wall (sensu Gram-negative Bacteria), inner membrane (sensu Gram-negative Bacteria), cytosol
   enzyme: sedoheptulose-1,7-bisphosphate aldolase [Synechocystis sp. PCC 6803], encoded by fbaA (sll0018), fbaB (slr0943)

Genes (3): pfkA, fbaA, fbaB
